Kinetic measurements of one enzymatic reaction
Mycobacterium tuberculosis: methyl-branched lipid omega-hydroxylase (EC 1.14.15.14), cyp124 (P9WPP3). Source: Biochemical and structural characterization of CYP124: a methyl-branched lipid omega-hydroxylase from Mycobacterium tuberculosis (PMID 19933331).
  forward direction

Reaction: Geraniol + CYP124 <-> Enzyme-ligand complex (SABIO-RK)